Subunit: TCERG1
Organism: Homo sapiens

Complexes listed under this subunit:
1. TCERG1, PLK1 [PDB; PDB:3q1i]
2. TCERG1 x4 [PDB; PDB:4fqg, PDB:2nnt, PDB:3hfh]
3. HT_DM_Cluster310: TCERG1, TCERG1L, CYP4V2 [Compleat; PMID 22036573]